# 2-deoxy-4-epi-scyllo-inosose synthase
KEGG ortholog K28327
Symbol: eboD
EC: 4.2.3.230
